Berberine
Mesocricetus auratus, Comparative Toxicogenomics Database, MeSH D001599

Interactions in context:
- [Berberine co-treated with Glucose] results in increased secretion of INS protein (PMID 15066220)
